MNXR148487: Pentachlorophenol,NADPH:oxygen oxidoreductase (hydroxylating,

Reaction: 2,3,5,6-tetrachlorohydroquinone + 2 NADP(+) + chloride = pentachlorophenol + O2 + 2 NADPH
Not balanced or not checked.
EC numbers: 1.14.13.50 (pentachlorophenol monooxygenase)

The same reaction in each source database:
- ModelSEED rxn02799 (Pentachlorophenol,NADPH:oxygen oxidoreductase (hydroxylating,; dechloronating)): 2 NADPH + O2 + 2 H+ + PCP = 2 NADP + Cl- + Tetrachlorohydroquinone
